MNXR201123: 10-formyltetrahydrofolate:GDP-alpha-D-perosamine N-formyltransferase

Reaction: (6R)-10-formyltetrahydrofolate + GDP-alpha-D-perosamine = (6S)-5,6,7,8-tetrahydrofolate + GDP-N-formyl-alpha-D-perosamine + H(+)
Mass and charge balanced.
Compounds:
- (6R)-10-formyltetrahydrofolate (MNXM1102376; chebi:195366), C20H21N7O7, charge -2, SMILES NC1=NC2=C(N[C@@H](CN(C=O)C3=CC=C(C(=O)N[C@@H](CCC(=O)[O-])C(=O)[O-])C=C3)CN2)C(=O)N1
- GDP-alpha-D-perosamine (MNXM18025; chebi:73996), C16H25N6O14P2, charge -1, SMILES C[C@H]1O[C@H](OP(=O)([O-])OP(=O)([O-])OC[C@H]2O[C@@H](N3C=NC4=C3N=C(N)NC4=O)[C@H](O)[C@@H]2O)[C@@H](O)[C@@H](O)[C@@H]1[NH3+]
- (6S)-5,6,7,8-tetrahydrofolate (MNXM1103936; chebi:57453), C19H21N7O6, charge -2, SMILES NC1=NC2=C(N[C@@H](CNC3=CC=C(C(=O)N[C@@H](CCC(=O)[O-])C(=O)[O-])C=C3)CN2)C(=O)N1
- GDP-N-formyl-alpha-D-perosamine (MNXM1129570; chebi:176524), C17H24N6O15P2, charge -2, SMILES C[C@H]1O[C@H](OP(=O)([O-])OP(=O)([O-])OC[C@H]2O[C@@H](N3C=NC4=C3N=C(N)NC4=O)[C@H](O)[C@@H]2O)[C@@H](O)[C@@H](O)[C@@H]1NC=O
- H(+) (MNXM1; mnx:PROTON), H, charge 1, SMILES [H+]
EC numbers: 2.1.2.14 (GDP-perosamine N-formyltransferase)

The same reaction in each source database:
- KEGG R12790 (10-formyltetrahydrofolate:GDP-alpha-D-perosamine N-formyltransferase): 10-Formyltetrahydrofolate + GDP-4-amino-4,6-dideoxy-alpha-D-mannose <=> Tetrahydrofolate + GDP-N-formyl-alpha-D-perosamine
- Rhea 68588: GDP-alpha-D-perosamine + (6R)-10-formyltetrahydrofolate = GDP-N-formyl-alpha-D-perosamine + (6S)-5,6,7,8-tetrahydrofolate + H(+)
